Regulon: CodY regulon
Species: Staphylococcus capitis SK14
Database: RegPrecise 3
Biological process: Amino acid metabolism
Effector: Branched-chain amino acids
Regulator family: CodY
Regulator locus tag: STACA0001_0565
Regulog: CodY - Staphylococcaceae
Regulator type: Transcription factor
Regulation mode: repressor
Size: 102 genes in 57 operons
Method: comparative genomics reconstruction; positions are relative to the first gene's start codon

Regulated operons:
- ilvE. Sites: TTTATTTTGAATATT at -101 (score 4.4); AATATTTAGAAAACT at -92 (score 4.7). Genes: ilvE (STACA0001_0476): branched-chain amino acid aminotransferase.
- ilvC-leuA-leuB-leuC-leuD-ilvA. Sites: AATATTTTGAAAATT at -49 (score 5.2); AAAATTAAGAATTTT at -40 (score 4.3). Genes: ilvC (STACA0001_0523): alpha-keto-beta-hydroxylacil reductoisomerase; leuA (STACA0001_0522): 2-isopropylmalate synthase; leuB (STACA0001_0521): 3-isopropylmalate dehydrogenase; leuC (STACA0001_0520): 3-isopropylmalate dehydratase, large subunit; leuD (STACA0001_0519): 3-isopropylmalate dehydratase, small subunit; ilvA (STACA0001_0518): threonine dehydratase.
- ilvD-ilvB-ilvH. Site: AATTGTTAGAAAATT at -327 (score 4.9). Genes: ilvD (STACA0001_0526): dihydroxy-acid dehydratase; ilvB (STACA0001_0525): acetolactate synthase large subunit; ilvH (STACA0001_0524): acetolactate synthase small subunit.
- icaA-icaD-icaB-icaC. Site: AATTTTTTAACTTTT at 4 (score 4.4). Genes: icaA (STACA0001_0088): intercellular adhesion protein A; icaD (STACA0001_0087): intercellular adhesion protein D; icaB (STACA0001_0086): intercellular adhesion protein B; icaC (STACA0001_0085): intercellular adhesion protein C.
- hom-thrC-thrB-SA1167. Sites: AAAAATCAGAAAATT at -170 (score 4.7); AAAATTAAGAATAAT at -91 (score 4.3). Genes: hom (STACA0001_1571): homoserine dehydrogenase; thrC (STACA0001_1572): threonine synthase; thrB (STACA0001_1573): homoserine kinase; SA1167 (STACA0001_1574): putative hydrolase of the HAD superfamily.
- hmrA-SA1934. Site: AATTGTAAGAAAATT at -235 (score 4.6). Genes: hmrA (STACA0001_0837): N-acyl-L-amino acid amidohydrolase; SA1934 (STACA0001_0836): hypothetical protein.
- gltC. Sites: AATTTTCTGACAATT at -179 (score 5); AAATTTTAGAATTTT at -41 (score 4.6). Genes: gltC (STACA0001_1493): transcription activator of glutamate synthase operon.
- gltB-gltD. Sites: AAAATTCTAAAATTT at -174 (score 4.6); AATTGTCAGAAAATT at -36 (score 5). Genes: gltB (STACA0001_1494): glutamate synthase large subunit; gltD (STACA0001_1495): NADPH-dependent glutamate synthase beta subunit.
- glnR-glnA. Sites: TTTTGTCAGAAAATT at -202 (score 4.3); AATTATAAAATTATT at -191 (score 4.1); ATTAATTAAAAATTT at -150 (score 4.2). Genes: glnR (STACA0001_1553): HTH-type transcriptional regulator GlnR; glnA (STACA0001_1554): glutamine synthetase.
- gabT. Sites: AATATTTTAATAATT at -175 (score 4.7); ATAATTCAGAAAATA at -166 (score 4.3). Genes: gabT (STACA0001_0892): 4-aminobutyrate aminotransferase.
- cysH. Site: ATTATTCTGACAATT at -72 (score 4.7). Genes: cysH (STACA0001_1812): 3'-phosphoadenosine 5'-phosphosulfate sulfotransferase.
- comK. Site: AATATTCTGACATTT at -151 (score 4.7). Genes: comK (STACA0001_0106): competence transcription factor.
- brnQ1. Site: TTTTTTCTGAAAATT at -81 (score 4.7). Genes: brnQ1 (STACA0001_0024): branched-chain amino acid transport system.
- braB. Site: AATTTTCTGAAATTA at -85 (score 4.7). Genes: braB (STACA0001_1652): branched-chain amino acid transport system.
- aur. Sites: CTTTTTCAAAAATTT at -30 (score 4.2); ATTTTTCAAAATATG at 7 (score 4.4). Genes: aur (STACA0001_1850): zinc metalloproteinase aureolysin.
- artQ-artM. Site: AAAATTATTAAAATT at 6 (score 4.2). Genes: artQ (STACA0001_0720): Arginine ABC transport system ArtQ; artM (STACA0001_0719): Arginine ABC transport system ATP-binding protein ArtM.
- argG-argH. Site: AAAATTCTGAAAATT at -33 (score 5). Genes: argG (STACA0001_0165): argininosuccinate synthase; argH (STACA0001_0166): argininosuccinate lyase.
- acuA-acuC. Site: ATTTTTCAAAAATCT at -110 (score 4.3). Genes: acuA (STACA0001_0627): acetoin utilization protein AcuA; acuC (STACA0001_0628): acetoin utilization protein AcuC.
- acsA. Site: AGATTTTTGAAAAAT at -78 (score 4.3). Genes: acsA (STACA0001_0626): acetyl-CoA synthetase.
- aapA. Sites: AATTTTTTGATTATT at -166 (score 4.8); ATTATTCTAAAAAAT at -157 (score 4.7). Genes: aapA (STACA0001_1050): D-serine/D-alanine/glycine transporter.
- SA2398. Sites: TATTTTCTGAATTAT at -131 (score 4.3); AATTATTAAAATATT at -122 (score 4.7). Genes: SA2398 (STACA0001_0891): hypothetical protein.
- SA2396. Sites: AATTTGTAAAATATT at -295 (score 4.3); ATTTTTCAGAATTTT at -160 (score 4.8); AATTTTTAGACAAAA at -151 (score 4.2). Genes: SA2396 (STACA0001_0893): putative amino acid transporter.
- SA2357. Sites: AATTATCTAAATTTT at -184 (score 4.6); AATTTTCTGAAAACG at -175 (score 4.4). Genes: SA2357 (STACA0001_0926): putative regulatory protein.
- SA2261. Site: AAATTTCAGAAAATT at -78 (score 5.1). Genes: SA2261 (STACA0001_1021): putative p-aminobenzoyl-glutamate transporter.
- SA2260. Site: AATTTTCTGAAATTT at -218 (score 5.1). Genes: SA2260 (STACA0001_1022): putative short chain dehydrogenase.
- SA2233. Site: AATTTTCTAAAAATT at -252 (score 5.2). Genes: SA2233 (STACA0001_1042): integral membrane efflux protein.
- SA2109. Sites: AATTTTCAGAAAAAT at -181 (score 5.1); AATTGTAAAAATTTT at -101 (score 4.1). Genes: SA2109 (STACA0001_1171): probable amino-acid or metabolite transporter.
- SA1544-serA. Site: AATATTCAGAATATT at -53 (score 5.2). Genes: SA1544 (STACA0001_0615): putative phosphoserine transaminase; serA (STACA0001_0616): D-3-phosphoglycerate dehydrogenase.
- SA1364. Site: AATATTTTGATAAAT at -66 (score 4.6). Genes: SA1364 (STACA0001_1771): putative sulfurtransferase.
- SA1363. Site: ATTTATCAAAATATT at -109 (score 4.6). Genes: SA1363 (STACA0001_1770): Lipoate-protein ligase A.
- SA0883. Site: AAATGTCAGAATATT at -83 (score 4.7). Genes: SA0883 (STACA0001_0107): hypothetical protein.
- SA0626. Sites: ATTAATTAGAAAATT at -200 (score 4.6); AATTTTAAGTAAATT at -142 (score 4.3); ATAATTTTGAAAATA at -98 (score 4.2). Genes: SA0626 (STACA0001_0358): hypothetical protein.
- SA0601. Site: AAAATTCAGAATATT at -211 (score 5). Genes: SA0601 (STACA0001_0382): hypothetical protein.
- SA0367. Site: AAATATCTGAAAATT at -145 (score 4.8). Genes: SA0367 (STACA0001_1449): putative NADPH-flavin oxidoreductase.
- SA0348. Sites: ACTTTTCTGAAAATT at -209 (score 4.9); AATTTTTAAAATAAT at -75 (score 4.8). Genes: SA0348 (STACA0001_1417): putative transcriptional regulator.
- rocC. Sites: AAATTTCAGAAAATT at -112 (score 5.1); AAATTTTTAAATATT at -102 (score 4.7). Genes: rocC (STACA0001_1576): lamino acid permease.
- pycA. Sites: ATTAGTTAGAAAATT at -42 (score 4.6); AAAATTCAAAAAATA at -33 (score 4.4). Genes: pycA (STACA0001_2249): pyruvate carboxylase.
- patA. Site: ACTATTTTAACAATT at -58 (score 4.1). Genes: patA (STACA0001_2317): putative aminotransferase A.
- opuCA-opuCB-opuCC-opuCD. Site: CATATTCAAAATTTT at -145 (score 4.3). Genes: opuCA (STACA0001_1036): glycine betaine/carnitine/choline ABC transporter opuCA; opuCB (STACA0001_1037): glycine betaine/carnitine/choline ABC transporter opuCB; opuCC (STACA0001_1038): glycine betaine/carnitine/choline ABC transporter opuCC; opuCD (STACA0001_1039): glycine betaine/carnitine/choline ABC transporter opuCD.
- oppB-oppC. Sites: AATATACATAATATT at -36 (score 4.2); AATATTCTGAAAAAA at -27 (score 4.6). Genes: oppB (STACA0001_0146): oligopeptide transport system permease protein OppB; oppC (STACA0001_0145): oligopeptide ABC transporter permease protein OppC.
- mtnE-ddh2. Sites: AAATGTTTGAAAATA at -212 (score 4.2); ACTTATCTGAAAATT at -93 (score 4.6). Genes: mtnE (STACA0001_0934): transaminase MtnE involved in methionine biosynthesis via salvage pathway; ddh2 (STACA0001_0935): D-lactate dehydrogenase.
- metX. Sites: ATTAATTAGAAAATT at -236 (score 4.6); AAAATTCAGACTATT at -227 (score 4.6). Genes: metX (STACA0001_1363): homoserine-o-acetyltransferase.
- metN-metP-metQ. Sites: ATTTGTTAGAAAATT at -272 (score 4.6); AAAATTTAAAATAAT at -263 (score 4.4). Genes: metN (STACA0001_0218): Methionine ABC transporter, ATP-binding protein; metP (STACA0001_0217): Methionine ABC transporter, permease protein; metQ (STACA0001_0216): Methionine ABC transporter, methionine-binding lipoprotein.
- metI-metC-metF-metE-mdh. Site: AATTTTCAGAAAAGT at -553 (score 4.9). Genes: metI (STACA0001_1416): cystathionine gamma-synthase; metC (STACA0001_1415): cystathionine beta-lyase; metF (STACA0001_1414): 5,10-methylenetetrahydrofolate reductase protein; metE (STACA0001_1413): 5-methyltetrahydropteroyltriglutamate-homocysteine methyltransferase; mdh (STACA0001_1412): hypothetical metal-dependent hydrolase.
- lysE. Site: AATTATCAGAATTTT at -43 (score 4.7). Genes: lysE (STACA0001_0229): lysine exporter protein.
- asd-dapA-dapB-dapD-ykuR-dapX-lysA. Site: AATTTTCTTAAAATT at -44 (score 5). Genes: asd (STACA0001_1640): aspartate-semialdehyde dehydrogenase; dapA (STACA0001_1641): dihydrodipicolinate synthase; dapB (STACA0001_1642): dihydrodipicolinate reductase; dapD (STACA0001_1643): tetrahydrodipicolinate acetyltransferase; ykuR (STACA0001_1644): amidohydrolase subfamily; dapX (STACA0001_1645): alanine racemase 2; lysA (STACA0001_1646): diaminopimelate decarboxylase.
- ltaE. Site: AATATTCAGAATTAT at -154 (score 4.7). Genes: ltaE (STACA0001_1558): low specificity L-threonine aldolase.
- katA. Sites: AATATTTAAAAATTT at -131 (score 4.7); AATTTTCTGAAATTT at -121 (score 5.1). Genes: katA (STACA0001_1577): catalase.
- tyrA. Site: ACTATTCTGAAAATT at -35 (score 4.8). Genes: tyrA (STACA0001_1611): prephenate dehydrogenase.
- trpE-trpG-trpD-trpC-trpF-trpB-trpA. Sites: AATAATTAGAAAAAT at -438 (score 4.6); AAAAATCAGATAATT at -429 (score 4.4). Genes: trpE (STACA0001_1613): anthranilate synthase component I; trpG (STACA0001_1614): anthranilate synthase component II; trpD (STACA0001_1615): anthranilate phosphoribosyltransferase; trpC (STACA0001_1616): indole-3-glycerol phosphate synthase; trpF (STACA0001_1617): phosphoriborylanthranilate isomerase; trpB (STACA0001_1618): tryptophan synthase beta subunit; trpA (STACA0001_1619): tryptophan synthase alpha subunit.
- tppB. Sites: AATTGACTGAATATT at -124 (score 4.3); AATATTCATATTATT at -115 (score 4.5); TATTTTTTGAAAATT at -98 (score 4.8). Genes: tppB (STACA0001_0301): di-tripepride ABC transporter.
- thrA. Site: AATTTTCTGATTTTT at -33 (score 4.7). Genes: thrA (STACA0001_1570): aspartokinase III.
- tcyP. Site: ATTATTCAGAAAATT at -133 (score 5.1). Genes: tcyP (STACA0001_1450): L-cystine uptake protein tcyP.
- sodA. Sites: TATTTTCAAAAAACT at -219 (score 4.3); AATGGTCTGAAAAAT at -184 (score 4.2). Genes: sodA (STACA0001_1791): superoxide dismutase SodA.
- SE2356. Site: AATTTTCAGATATTT at -29 (score 4.8). Genes: SE2356 (STACA0001_1448): 2-oxo-hepta-3-ene-1,7-dioate hydratase.
- SAS040-SA1155. Site: ATAATTCTGAATATT at -178 (score 4.7). Genes: SAS040 (STACA0001_1559): hypothetical protein; SA1155 (STACA0001_1560): putative cardiolipin synthetase.
- SE0357-SE0356. Sites: TAAATTCAAAATATT at -33 (score 4.4); AATATTTTAAAAATT at -24 (score 5). Genes: SE0357 (STACA0001_0445): hypothetical protein; SE0356 (STACA0001_0446): hypothetical protein.
